Pathway figure: Graphical abstract
Paper: Targeting glutamine metabolism in hepatic stellate cells alleviates liver fibrosis. Xiaochun Yin, et al. Cell Death Dis. 2022 Nov;13(11):955. PMC9663710, F7

Caption: SIRT4 controls GDH enzyme activity, targeting glutamine metabolism in HSCs, inhibiting the activation and proliferation of HSCs, and ultimately alleviating liver fibrosis. Glutamine metabolic pathway: Glutamine is catalyzed by mitochondrial glutaminase (GLS) to produce glutamate and NH4+; Glutamate is converted into α-Ketoglutaric acid (α-KG) under the catalysis of GDH and enters the tricarboxylic acid (TCA) cycle, providing energy for the rapidproliferation of cells.
